MNXR194424: 5'-(N(7)-methyl 5'-triphosphoguanosine)-[mRNA] diphosphatase

Reaction: a 5'-end diphospho-ribonucleoside in mRNA (MNXM1135064) + (N(2),N(2),N(7))-trimethyl-GMP (MNXM146720) = a 5'-end (N(2),N(2),N(7)-trimethyl 5'-triphosphoguanosine)-ribonucleoside in mRNA (MNXM1135070) + H2O (WATER)
Not balanced or not checked.
Compounds:
- a 5'-end diphospho-ribonucleoside in mRNA (MNXM1135064; rheaG:17165)
- (N(2),N(2),N(7))-trimethyl-GMP (MNXM146720; chebi:74434), C13H19N5O8P, charge -1, SMILES CN(C)C1=NC2=C(C(=O)N1)[N+](C)=CN2[C@@H]1O[C@H](COP(=O)([O-])[O-])[C@@H](O)[C@H]1O
- a 5'-end (N(2),N(2),N(7)-trimethyl 5'-triphosphoguanosine)-ribonucleoside in mRNA (MNXM1135070; rheaG:17171)
- H2O (WATER; mnx:WATER), H2O, charge 0, SMILES [H]O[H]
EC numbers: 3.6.1.59 (5'-(N(7)-methyl 5'-triphosphoguanosine)-[mRNA] diphosphatase)

The same reaction in each source database:
- Rhea 65384: a 5'-end (N(2),N(2),N(7)-trimethyl 5'-triphosphoguanosine)-ribonucleoside in mRNA + H2O = (N(2),N(2),N(7))-trimethyl-GMP + a 5'-end diphospho-ribonucleoside in mRNA + 2 H(+)
